Equation: an N-acetyl-beta-D-glucosaminyl derivative + UDP-alpha-D-galactose = a beta-D-galactosyl-(1->3)-N-acetyl-beta-D-glucosaminyl derivative + UDP + H(+)
Left side:
- an N-acetyl-beta-D-glucosaminyl derivative [N-acetyl-β-D-glucosaminide]: CHEBI:61631; formula C8H14NO6R, charge 0; SMILES *O[C@@H]1O[C@H](CO)[C@@H](O)[C@H](O)[C@H]1NC(C)=O
- UDP-alpha-D-galactose [UDP-α-D-galactose(2−)]: CHEBI:66914; formula C15H22N2O17P2, charge -2; SMILES O=c1ccn([C@@H]2O[C@H](COP(=O)([O-])OP(=O)([O-])O[C@H]3O[C@H](CO)[C@H](O)[C@H](O)[C@H]3O)[C@@H](O)[C@H]2O)c(=O)[nH]1
Right side:
- a beta-D-galactosyl-(1->3)-N-acetyl-beta-D-glucosaminyl derivative [β-D-galactosyl-(1→3)-N-acetyl-β-D-glucosaminide]: CHEBI:133506; formula C14H24NO11R, charge 0; SMILES *O[C@@H]1O[C@H](CO)[C@@H](O)[C@H](O[C@@H]2O[C@H](CO)[C@H](O)[C@H](O)[C@H]2O)[C@H]1NC(C)=O
- UDP [UDP(3−)]: CHEBI:58223; formula C9H11N2O12P2, charge -3; SMILES O=c1ccn([C@@H]2O[C@H](COP(=O)([O-])OP(=O)([O-])[O-])[C@@H](O)[C@H]2O)c(=O)[nH]1
- H(+) [hydron]: CHEBI:15378; formula H, charge 1; SMILES [H+]
Reaction SMILES (left to right): *O[C@@H]1O[C@H](CO)[C@@H](O)[C@H](O)[C@H]1NC(C)=O.O=C1C=CN([C@@H]2O[C@H](COP(=O)([O-])OP(=O)([O-])O[C@H]3O[C@H](CO)[C@H](O)[C@H](O)[C@H]3O)[C@@H](O)[C@H]2O)C(=O)N1>>*O[C@@H]1O[C@H](CO)[C@@H](O)[C@H](O[C@@H]2O[C@H](CO)[C@H](O)[C@H](O)[C@H]2O)[C@H]1NC(C)=O.O=C1C=CN([C@@H]2O[C@H](COP(=O)([O-])OP(=O)([O-])[O-])[C@@H](O)[C@H]2O)C(=O)N1.[H+]
Status: approved, chemically balanced.
General form of 1 reaction(s):
- a beta-D-GlcNAc-(1->3)-beta-D-Gal-(1->4)-beta-D-Glc-(1<->1)-Cer(d18:1(4E)) + UDP-alpha-D-galactose = a beta-D-Gal-(1->3)-beta-D-GlcNAc-(1->3)-beta-D-Gal-(1->4)-beta-D-Glc-(1<->1')-Cer(d18:1(4E)) + UDP + H(+) (RHEA:16045)

Enzymes curated in Swiss-Prot (10 proteins, 8 organisms):
- Dictyostelium discoideum (Social amoeba): pgtA (Q54QG0; experimental; PMID:12244067)
- Homo sapiens (Human): B3GALT2 (O43825; experimental; PMID:9417100, PMID:9582303); B3GALT1 (Q9Y5Z6; physiological direction left-to-right; experimental; PMID:9582303)
- Mus musculus (Mouse): B3galt1 (O54904; physiological direction left-to-right; experimental; PMID:9417047); B3galt2 (O54905; physiological direction left-to-right; experimental; PMID:9417047)
- Gorilla gorilla gorilla (Western lowland gorilla): B3GALT1 (Q7JK24; physiological direction left-to-right; by similarity)
- Pan paniscus (Pygmy chimpanzee) (Bonobo): B3GALT1 (Q7JK25; physiological direction left-to-right; by similarity)
- Pan troglodytes (Chimpanzee): B3GALT1 (Q7JK26; physiological direction left-to-right; by similarity)
- Pongo abelii (Sumatran orangutan) (Pongo pygmaeus abelii): B3GALT2 (Q5R5Y3; physiological direction left-to-right; by similarity)
- Pongo pygmaeus (Bornean orangutan): B3GALT1 (Q9MYM7; physiological direction left-to-right; by similarity)

Literature: PMID:291963, PMID:9582303, PMID:10356986, PMID:4335001, PMID:10580128

Enzyme classification: EC 2.4.1.86, N-acetyl-beta-D-glucosaminide beta-(1,3)-galactosyltransferase
Gene Ontology function: GO:0008499 N-acetyl-beta-D-glucosaminide beta-(1,3)-galactosyltransferase activity
Cross-references: MetaCyc RXN-18259; KEGG R11714
Rhea entry RHEA:53432.
